# EIIB

Organism: Bacillus subtilis
Source: iPTMnet
Note: the organism is that of the substrates

Substrates (phosphorylation sites) (1):
- manR (transcriptional DNA-binding activator): H570 (UniProt); PMID 23551403
